A biochemical reaction

Equation:
2-Methylfumaryl-CoA <=> 3-Methylfumaryl-CoA

Compounds:
- 2-Methylfumaryl-CoA (C06028, C26H40N7O19P3S)
- 3-Methylfumaryl-CoA (C18323, C26H40N7O19P3S)

Substrate-product pairs:
- 2-Methylfumaryl-CoA / 3-Methylfumaryl-CoA (RC02480)

Pathways:
- Other carbon fixation pathways (map00720)
- Metabolic pathways (map01100)
- Microbial metabolism in diverse environments (map01120)
- Carbon metabolism (map01200)

Modules:
- 3-Hydroxypropionate bi-cycle (M00376)

The reaction described above: 2-methylfumaryl-CoA 1,4-CoA-mutase
KEGG reaction R09283

Enzymes:
- 2-methylfumaryl-CoA isomerase (EC 5.4.1.3)

Orthologs:
- 2-methylfumaryl-CoA isomerase (mct, K14470)

Cross-references:
- RHEA: 38270
